Compound: UDP-2-acetamido-2-deoxy-L-altruronic acid
KEGG compound C22576
Also called: UDP-L-AltNAcA

## Properties
* Formula: C17H25N3O18P2
* Exact mass: 621.0608
* Mol weight: 621.34

## Reactions
* UDP-N-acetyl-D-galactosaminuronic acid <=> UDP-2-acetamido-2-deoxy-L-altruronic acid (R13088)

## Pathways
* O-Antigen nucleotide sugar biosynthesis (map00541)
* Biosynthesis of nucleotide sugars (map01250)

## Classification
* Nucleotide sugars [br08020.html] > Monosaccharides vs nucleotides

## Cross-references
* PubChem: 497619935
